leptomycin B
Rattus norvegicus, Comparative Toxicogenomics Database, MeSH C038753

Leptomycin B affects the localization of protein:
- Ranbp1 (PMID 10421839)

Leptomycin B affects the expression of protein:
- Tp53 (PMID 11751435)

Leptomycin B results in increased expression of protein:
- Tp53 (PMID 15459018)

Interactions in context:
- leptomycin B promotes the reaction [Potassium Chloride affects the localization of MYH4 protein] (PMID 29293066)
- leptomycin B inhibits the reaction [Phenylephrine results in increased expression of NPPA mRNA] (PMID 25341891)
- leptomycin B inhibits the reaction [Phenylephrine results in decreased expression of NUP62 protein] (PMID 25341891)
- leptomycin B inhibits the reaction [Phenylephrine affects the localization of and affects the expression of RANBP1 protein] (PMID 25341891)
- alpha-naphthoflavone inhibits the reaction [Tetrachlorodibenzodioxin inhibits the reaction [leptomycin B results in increased expression of TP53 protein]] (PMID 15459018)
- Tetrachlorodibenzodioxin inhibits the reaction [leptomycin B results in increased expression of TP53 protein] (PMID 15459018)

Effects on cell and tissue processes:
- leptomycin B inhibits the reaction [Phenylephrine results in decreased protein import into nucleus], in Myocytes, Cardiac, Cells, Cultured (PMID 25341891)
- leptomycin B inhibits the reaction [Phenylephrine affects regulation of cell size], in Myocytes, Cardiac, Cells, Cultured (PMID 25341891)
- leptomycin B inhibits the reaction [Phenylephrine affects regulation of nucleus size], in Myocytes, Cardiac, Cells, Cultured (PMID 25341891)
